# C1b-C1c:*-C6a:C1b+C2b-C1b+C2b
KEGG reaction class RC01084 (atom-type changes at the reaction centre, the different atoms and the matched atoms)

[Substrate-product pairs]
* 2-Oxohept-3-enedioate / 5-Carboxy-2-oxohept-3-enedioate

[Reactions]
* 5-Carboxy-2-oxohept-3-enedioate <=> 2-Oxohept-3-enedioate + CO2 (R04133)
